# taraxerol synthase
EC 5.4.99.35
Class: Isomerases > Intramolecular transferases > Transferring other groups
Systematic name: (3S)-2,3-epoxy-2,3-dihydrosqualene mutase (cyclizing, taraxerol-forming)
Also called: RsM2; (S)-2,3-epoxysqualene mutase (cyclizing, taraxerol-forming)

Reaction
- (3S)-2,3-epoxy-2,3-dihydrosqualene = taraxerol

Reactions in KEGG
- (S)-2,3-Epoxysqualene <=> Taraxerol (R09476)

Substrates
- (3S)-2,3-epoxy-2,3-dihydrosqualene

Products
- taraxerol

Pathways
- Sesquiterpenoid and triterpenoid biosynthesis (map00909)
- Biosynthesis of secondary metabolites (map01110)

Comment
- The enzyme gives taraxerol, beta-amyrin and lupeol in the ratio 70:17:13.

Orthologs
- taraxerol synthase (M2, K15819)

History
- EC 5.4.99.35 created 2011

References
- Basyuni M et al. Triterpene synthases from the Okinawan mangrove tribe, Rhizophoraceae. FEBS J 274:5028-42 (2007) PMID:17803686
